Curated chemical-gene interactions, Comparative Toxicogenomics Database
Organism: Equus caballus

Interactions in context:
- the compound results in decreased susceptibility to [salsolinol co-treated with [FTH1 protein binds to FTL protein]] (PMID 19433265)

Effects on cell and tissue processes:
- the compound inhibits the reaction [Dopamine results in decreased glutathione transferase activity], in Liver (PMID 34314733)

Compound: Carnosine (MeSH D002336)
